Organism: Homo sapiens

Receptors in cell-cell communication lists:
- ALCAM (CD166 antigen): listed by Baccin 2019 (via LIANA), CellChatDB (via LIANA), CellChatDB v2, CellTalkDB, Cellinker (via LIANA), ConnectomeDB2025, ICELLNET v2, LRdb, NicheNet v1, NicheNet v2, connectomeDB2020; [this ligand] signalling; cell-cell contact; plasma membrane ligand; predicted; PMID 23602662, 26146185
- DAG1 (Dystroglycan 1): listed by Cellinker (via LIANA), NicheNet v2
- SIGLEC8 (Sialic acid-binding Ig-like lectin 8): listed by Cellinker (via LIANA), NicheNet v2
- CD44 (CD44 antigen): listed by ConnectomeDB2025; PMID 37820034
- HBEGF (Proheparin-binding EGF-like growth factor): listed by Cellinker (via LIANA)

Ligand: CD6
Protein name: T-cell differentiation antigen CD6